perospirone
Rattus norvegicus, Comparative Toxicogenomics Database, MeSH C065533

Interactions in context:
- perospirone binds to and results in decreased activity of DRD2 protein (PMID 1975278)
- perospirone inhibits the reaction [Spiperone binds to DRD2 protein] (PMID 1975278)
